# Isatoribine (USAN)
KEGG drug D04619
Also called: Isatoribine monohydrate; Immusine (TN)

Properties
- Formula: C10H12N4O6S. H2O
- Exact mass: 334.0583
- Mol weight: 334.31

Efficacy
- Antiviral, Immunomodulator

Targets
- TLR7

Pathways of the targets
- Neutrophil extracellular trap formation (hsa04613)
- Toll-like receptor signaling pathway (hsa04620)

Classification
- Target-based classification of drugs > Signaling molecules and receptors > Pattern recognition receptors > Toll-like receptors > TLR7

Comment
- regulates cell growth by perturbing signal transduction

Cross-references
- CAS: 198832-38-1
- PubChem: 47206462
- LigandBox: D04619
